Pathway figure: Schematic representation of the DNA damage response (DDR) pathway
Paper: The cell cycle checkpoint inhibitors in the treatment of leukemias. A. Ghelli Luserna di Rora’, et al. J Hematol Oncol. 2017;10:77. PMC5371185, Fig. 1
Possible Homo sapiens genes, matched automatically to the figure's text: ATM, ATR, WEE1

Caption: Schematic representation of the DNA damage response (DDR) pathway. DNA damages are sensed and repaired in multi-protein complexes. Signaling caused by this damage results in the activation of different mediators of the damage response and then results in cell cycle arrest and a choice between repair or progression to apoptosis
